Coenzyme A biosynthesis in Polynucleobacter asymbioticus (strain DSM 18221 / CIP 109841 / QLW-P1DMWA-1) (Polynucleobacter necessarius subsp. asymbioticus)

Class: Cofactor biosynthesis

Sub-pathway: CoA from (R)-pantothenate
Step 4 of 5: Phosphopantetheine adenylyltransferase, gene coaD (Pnuc_1924), UniProt A4T072, EC 2.7.7.3
  (R)-4'-phosphopantetheine + ATP + H(+) = 3'-dephospho-CoA + diphosphate [RHEA:19801]
  Cofactors: Mg(2+)
  Location: Cytoplasm
  Function: Reversibly transfers an adenylyl group from ATP to 4'-phosphopantetheine, yielding dephospho-CoA (dPCoA) and pyrophosphate.
  Evidence for the pathway: by sequence model
